Pentachlorophenol
Xenopus laevis, Comparative Toxicogenomics Database, MeSH D010416

Interactions in context:
- Pentachlorophenol inhibits the reaction [Triiodothyronine results in increased expression of THRB mRNA] (PMID 16179385)
